Organism: Staphylococcus aureus (strain COL)

Member: GTP 3',8-cyclase, gene moaA (SACOL2261), UniProt Q5HDT9, EC 4.1.99.22
  GTP + AH2 + S-adenosyl-L-methionine = (8S)-3',8-cyclo-7,8-dihydroguanosine 5'-triphosphate + 5'-deoxyadenosine + L-methionine + A + H(+) [RHEA:49576]
  Cofactors: [4Fe-4S] cluster
  Evidence for the pathway: by sequence model
Member: Molybdenum cofactor biosynthesis protein B, gene moaB (SACOL2268), UniProt Q5HDT2
  Function: May be involved in the biosynthesis of molybdopterin.
Member: Cyclic pyranopterin monophosphate synthase, gene moaC (SACOL2267), UniProt Q5HDT3, EC 4.6.1.17
  (8S)-3',8-cyclo-7,8-dihydroguanosine 5'-triphosphate = cyclic pyranopterin phosphate + diphosphate [RHEA:49580]
  Evidence for the pathway: by sequence model
Member: Molybdopterin synthase catalytic subunit, gene moaE (SACOL2264), UniProt Q5HDT6, EC 2.8.1.12
  2 [molybdopterin-synthase sulfur-carrier protein]-C-terminal-Gly-aminoethanethioate + cyclic pyranopterin phosphate + H2O = molybdopterin + 2 [molybdopterin-synthase sulfur-carrier protein]-C-terminal Gly-Gly + 2 H(+) [RHEA:26333]
Member: Molybdopterin molybdenumtransferase, gene moeA (SACOL2266), UniProt Q5HDT4, EC 2.10.1.1
  adenylyl-molybdopterin + molybdate = Mo-molybdopterin + AMP + H(+) [RHEA:35047]
  Cofactors: Mg(2+)

Pathway: molybdopterin biosynthesis (cofactor biosynthesis) in Staphylococcus aureus (strain COL).
